Regulon: GabR regulon
Species: Bacillus subtilis 168
Database: DBTBS 4.1
Description: positive regulation of gabTD and negative autoregulation
Regulator gene: transcriptional regulator (GntR/MocR family) with PLP binding site (GabR-GABA-PLP aldimine)
Factor type: GntR/MocR family
Positions: relative to the transcription start

Activated targets (1):
Operon gabTD
  - gabT, 4-aminobutyrate aminotransferase: SigA promoter, Belitsky BR & Sonenshein AL (2002): PE SDM

Repressed targets (1):
- gabR, transcriptional regulator (GntR/MocR family) with PLP binding site (GabR-GABA-PLP aldimine): SigA promoter, Belitsky BR & Sonenshein AL (2002): PE SDM
